SLC39A1 (Homo sapiens): relations recorded in Comparative Toxicogenomics Database
This database curates links between chemicals and genes. Its gene-to-gene pairs are inferred by rule, often only because both genes are linked to the same chemical, so the cited papers may not show a direct effect.

SLC39A1 catalyses a step that precedes the step catalysed by IL1A [PMID 2458983, 11301334, 12888280, 14525987, 15322118, 17126599 and 1 more].
SLC39A1 changes the state of A1BG [PMID 11301334, 12888280, 14525987, 15322118, 17126599, 23896426 and 1 more]; A2M [PMID 11301334, 12888280, 14525987, 15322118, 17126599, 23896426 and 1 more]; ADRB2 [PMID 11301334, 11752207, 12888280, 14525987, 15322118, 16567806 and 2 more]; AGT [PMID 11301334, 12888280, 14525987, 15322118, 17126599, 23896426 and 1 more]; AHSG [PMID 11301334, 12888280, 14525987, 15322118, 17126599, 23896426 and 1 more]; ALB [PMID 11301334, 12888280, 14525987, 15322118, 17034863, 17126599 and 2 more]; ALDOA [PMID 11301334, 12888280, 14525987, 14534351, 15322118, 17126599 and 1 more]; ALG2 [PMID 11301334, 12888280, 14525987, 15322118, 17126599, 18997320 and 1 more]; AMBP [PMID 11301334, 12888280, 14525987, 15322118, 17126599, 23896426 and 1 more]; APCS [PMID 11301334, 12888280, 14525987, 15322118, 17126599, 23896426 and 1 more]; APLP1 [PMID 11301334, 12888280, 14525987, 15322118, 17126599, 24855651 and 1 more]; APLP2 [PMID 11301334, 12888280, 14525987, 15322118, 17126599, 24855651 and 1 more]; APOA1 [PMID 11301334, 12888280, 14525987, 15322118, 17126599, 23896426 and 1 more]; APOA2 [PMID 11301334, 12888280, 14525987, 15322118, 17126599, 23896426 and 1 more]; APOA4 [PMID 11301334, 12888280, 14525987, 15322118, 17126599, 23896426 and 1 more]; APOB [PMID 11301334, 12888280, 14525987, 15322118, 17126599, 23896426 and 1 more]; APOE [PMID 11301334, 12888280, 14525987, 15322118, 17126599, 23896426 and 1 more]; APOL1 [PMID 11301334, 12888280, 14525987, 15322118, 17126599, 23896426 and 1 more]; APP [PMID 11301334, 12888280, 14525987, 15322118, 15699049, 16266835 and 9 more]; ARNT [PMID 11301334, 11739637, 12888280, 14525987, 15322118, 17126599 and 1 more]; ASPA [PMID 11301334, 12888280, 14525987, 15322118, 17027983, 17126599 and 2 more]; ATXN3 [PMID 11301334, 12888280, 14525987, 15322118, 17126599, 17300980 and 1 more]; BDKRB1 [PMID 11301334, 11880373, 12888280, 14525987, 15322118, 17126599 and 1 more]; BID [PMID 11301334, 12888280, 14525987, 15322118, 16606632, 17126599 and 1 more]; C1QB [PMID 11301334, 12888280, 14525987, 15322118, 17126599, 23896426 and 1 more].
SLC39A1 changes the state of C1QC [PMID 11301334, 12888280, 14525987, 15322118, 17126599, 23896426 and 1 more]; C1R [PMID 11301334, 12888280, 14525987, 15322118, 17126599, 23896426 and 1 more]; C1S [PMID 11301334, 12888280, 14525987, 15322118, 17126599, 23896426 and 1 more]; C3 [PMID 11301334, 12888280, 14525987, 15322118, 17126599, 23896426 and 1 more]; C4B [PMID 11301334, 12888280, 14525987, 15322118, 17126599, 23896426 and 1 more]; C4BPA [PMID 11301334, 12888280, 14525987, 15322118, 17126599, 23896426 and 1 more]; C4BPB [PMID 11301334, 12888280, 14525987, 15322118, 17126599, 23896426 and 1 more]; C5 [PMID 11301334, 12888280, 14525987, 15322118, 17126599, 23896426 and 1 more]; C6 [PMID 11301334, 12888280, 14525987, 15322118, 17126599, 23896426 and 1 more]; C8A [PMID 11301334, 12888280, 14525987, 15322118, 17126599, 23896426 and 1 more]; C8B [PMID 11301334, 12888280, 14525987, 15322118, 17126599, 23896426 and 1 more]; C8G [PMID 11301334, 12888280, 14525987, 15322118, 17126599, 23896426 and 1 more]; CASP3 [PMID 11301334, 12888280, 14525987, 15322118, 16472982, 16799065 and 4 more]; CASP9 [PMID 11301334, 12888280, 14525987, 15322118, 17126599, 25089007 and 1 more]; CCS [PMID 11301334, 12888280, 14525987, 15322118, 15736924, 17126599 and 1 more]; CDH1 [PMID 11301334, 12888280, 14525987, 15322118, 16844947, 17126599 and 1 more]; CFB [PMID 11301334, 12888280, 14525987, 15322118, 17126599, 23896426 and 1 more]; CFH [PMID 11301334, 12888280, 14525987, 15322118, 17126599, 23896426 and 1 more]; CFI [PMID 11301334, 12888280, 14525987, 15322118, 17126599, 23896426 and 1 more]; CLU [PMID 11301334, 12888280, 14525987, 15322118, 17126599, 23896426 and 1 more]; CP [PMID 11301334, 12888280, 14525987, 15322118, 17126599, 23896426 and 1 more]; CPN1 [PMID 11301334, 12888280, 14525987, 15322118, 17126599, 23896426 and 1 more]; CPN2 [PMID 11301334, 12888280, 14525987, 15322118, 17126599, 23896426 and 1 more]; CSNK2A1 [PMID 11301334, 12888280, 14525987, 15322118, 17126599, 22317921 and 1 more]; CTNNB1 [PMID 11301334, 12888280, 14525987, 15322118, 16844947, 17126599 and 1 more].
SLC39A1 changes the state of CXCL8 [PMID 11301334, 12888280, 14525987, 15322118, 16606632, 17126599 and 2 more]; DCD [PMID 11301334, 12888280, 14525987, 15322118, 17126599, 23896426 and 1 more]; DSP [PMID 11301334, 12888280, 14525987, 15322118, 17126599, 23896426 and 1 more]; EEF1A1 [PMID 11301334, 12888280, 14525987, 14534351, 15322118, 17126599 and 1 more]; ENO1 [PMID 11301334, 12888280, 14525987, 14534351, 15322118, 17126599 and 1 more]; ESR1 [PMID 11301334, 12888280, 14525987, 14640689, 15322118, 17126599 and 1 more]; F12 [PMID 11301334, 12888280, 14525987, 15322118, 17126599, 23896426 and 1 more]; F13B [PMID 11301334, 12888280, 14525987, 15322118, 17126599, 23896426 and 1 more]; F2 [PMID 11301334, 12888280, 14525987, 15322118, 17126599, 23896426 and 1 more]; FCN3 [PMID 11301334, 12888280, 14525987, 15322118, 17126599, 23896426 and 1 more]; FGA [PMID 11301334, 12888280, 14525987, 15322118, 17126599, 23896426 and 1 more]; FN1 [PMID 11301334, 12888280, 14525987, 15322118, 17126599, 23896426 and 1 more]; GAPDH [PMID 11301334, 12888280, 14525987, 14534351, 15322118, 17126599 and 1 more]; GCLC [PMID 11301334, 12888280, 14525987, 15322118, 17126599, 25089007]; GH1 [PMID 11301334, 12888280, 12915731, 14525987, 15322118, 17126599 and 1 more]; GLRA1 [PMID 11301334, 12888280, 14525987, 15322118, 16842826, 17126599 and 1 more]; GSN [PMID 11301334, 12888280, 14525987, 15322118, 17126599, 23896426 and 1 more]; HBA1 [PMID 11301334, 12888280, 14525987, 15322118, 17126599, 23896426 and 1 more]; HBA2 [PMID 11301334, 12888280, 14525987, 15322118, 17126599, 23896426 and 1 more]; HBB [PMID 11301334, 12888280, 14525987, 15322118, 17126599, 23896426 and 1 more]; HBEGF [PMID 11301334, 12888280, 12972402, 14525987, 15322118, 17126599 and 1 more]; HDAC1 [PMID 11301334, 12888280, 14525987, 15322118, 16439135, 17126599 and 1 more]; HDAC4 [PMID 11301334, 12888280, 14525987, 15322118, 16439135, 17126599 and 1 more]; HDAC8 [PMID 11301334, 12888280, 14525987, 15322118, 16681389, 17126599 and 1 more]; HIF1A [PMID 11301334, 11739637, 12888280, 14525987, 15322118, 17126599 and 1 more].
SLC39A1 changes the state of HMOX1 [PMID 11301334, 12888280, 14525987, 15322118, 17126599, 17244614 and 1 more]; HP [PMID 11301334, 12888280, 14525987, 15322118, 17126599, 23896426 and 1 more]; HPR [PMID 11301334, 12888280, 14525987, 15322118, 17126599, 23896426 and 1 more]; HPX [PMID 11301334, 12888280, 14525987, 15322118, 17126599, 23896426 and 1 more]; HRG [PMID 11301334, 12888280, 14525987, 15322118, 17126599, 23896426 and 1 more]; HRNR [PMID 11301334, 12888280, 14525987, 15322118, 17126599, 23896426 and 1 more]; HSF1 [PMID 11301334, 12888280, 14525987, 15322118, 16460681, 17126599 and 2 more]; HSPA1A [PMID 11301334, 12888280, 14525987, 15322118, 16460681, 17126599 and 2 more]; ICAM1 [PMID 11301334, 12888280, 14525987, 15322118, 16606632, 17126599 and 1 more]; IFNG [PMID 11301334, 12888280, 14525987, 15322118, 17126599, 17150331 and 1 more]; IGF1 [PMID 9648927, 11301334, 12888280, 14525987, 15322118, 17126599 and 1 more]; IGF1R [PMID 9648927, 11301334, 12888280, 14525987, 15322118, 17126599 and 1 more]; IGF2 [PMID 9648927, 11301334, 12888280, 14525987, 15322118, 17126599 and 1 more]; IGFALS [PMID 11301334, 12888280, 14525987, 15322118, 17126599, 23896426 and 1 more]; IGH [PMID 11301334, 12888280, 14525987, 15322118, 17126599, 23896426 and 1 more]; IGHA1 [PMID 11301334, 12888280, 14525987, 15322118, 17126599, 23896426 and 1 more]; IGHG1 [PMID 11301334, 12888280, 14525987, 15322118, 17126599, 23896426 and 1 more]; IGHG4 [PMID 11301334, 12888280, 14525987, 15322118, 17126599, 23896426 and 1 more]; IGHM [PMID 11301334, 12888280, 14525987, 15322118, 17126599, 23896426 and 1 more]; IGK [PMID 11301334, 12888280, 14525987, 15322118, 17126599, 23896426 and 1 more]; IGKV1-17 [PMID 11301334, 12888280, 14525987, 15322118, 17126599, 23896426 and 1 more]; IGKV3-20 [PMID 11301334, 12888280, 14525987, 15322118, 17126599, 23896426 and 1 more]; IGKV3D-15 [PMID 11301334, 12888280, 14525987, 15322118, 17126599, 23896426 and 1 more]; IGL [PMID 11301334, 12888280, 14525987, 15322118, 17126599, 23896426 and 1 more]; IGLV3-21 [PMID 11301334, 12888280, 14525987, 15322118, 17126599, 23896426 and 1 more].
SLC39A1 changes the state of IKBKB [PMID 11301334, 12888280, 14525987, 15322118, 17029595, 17126599 and 1 more]; IL10 [PMID 11301334, 12888280, 14525987, 15322118, 17126599, 17150331 and 1 more]; IL1B [PMID 2107032, 8980878, 9368606, 11301334, 12888280, 14525987 and 3 more]; IL3 [PMID 1530641, 11301334, 12888280, 14525987, 15322118, 17126599 and 1 more]; IL6 [PMID 11301334, 12888280, 14525987, 15322118, 16606632, 17126599 and 1 more]; IL6ST [PMID 11301334, 12888280, 14525987, 15322118, 16606632, 17126599 and 1 more]; INS [PMID 11301334, 12888280, 14525987, 15322118, 16362452, 16969698 and 2 more]; ITIH1 [PMID 11301334, 12888280, 14525987, 15322118, 17126599, 23896426 and 1 more]; ITIH2 [PMID 11301334, 12888280, 14525987, 15322118, 17126599, 23896426 and 1 more]; ITIH3 [PMID 11301334, 12888280, 14525987, 15322118, 17126599, 23896426 and 1 more]; ITIH4 [PMID 11301334, 12888280, 14525987, 15322118, 17126599, 23896426 and 1 more]; JCHAIN [PMID 11301334, 12888280, 14525987, 15322118, 17126599, 23896426 and 1 more]; JUP [PMID 11301334, 12888280, 14525987, 15322118, 17126599, 23896426 and 1 more]; KLK3 [PMID 11301334, 12888280, 14525987, 15322118, 17126599, 17253189 and 1 more]; KLKB1 [PMID 11301334, 12888280, 14525987, 15322118, 17126599, 23896426 and 1 more]; KNG1 [PMID 11301334, 12888280, 14525987, 15322118, 17126599, 23896426 and 1 more]; KRT1 [PMID 11301334, 12888280, 14525987, 15322118, 17126599, 23896426 and 1 more]; KRT10 [PMID 11301334, 12888280, 14525987, 15322118, 17126599, 23896426 and 1 more]; KRT14 [PMID 11301334, 12888280, 14525987, 15322118, 17126599, 23896426 and 1 more]; KRT16 [PMID 11301334, 12888280, 14525987, 15322118, 17126599, 23896426 and 1 more]; KRT2 [PMID 11301334, 12888280, 14525987, 15322118, 17126599, 23896426 and 1 more]; KRT5 [PMID 11301334, 12888280, 14525987, 15322118, 17126599, 23896426 and 1 more]; KRT6A [PMID 11301334, 12888280, 14525987, 15322118, 17126599, 23896426 and 1 more]; KRT9 [PMID 11301334, 12888280, 14525987, 15322118, 17126599, 23896426 and 1 more]; LATS1 [PMID 11301334, 12888280, 14525987, 15322118, 17126599, 25089007 and 1 more].
SLC39A1 changes the state of LATS2 [PMID 11301334, 12888280, 14525987, 15322118, 17126599, 25089007 and 1 more]; LBP [PMID 11301334, 12888280, 14525987, 15322118, 17126599, 23896426 and 1 more]; MDM2 [PMID 11301334, 12888280, 14525987, 15322118, 16965791, 17126599 and 1 more]; MDM4 [PMID 11301334, 12888280, 14525987, 15322118, 16965791, 17126599 and 1 more]; MGMT [PMID 11301334, 12549918, 12888280, 12974631, 14525987, 15322118 and 2 more]; MID1 [PMID 11301334, 12888280, 14525987, 15322118, 16529770, 17126599 and 1 more]; MMP3 [PMID 11301334, 12888280, 12972402, 14525987, 15322118, 17126599 and 1 more]; MMP9 [PMID 11301334, 12888280, 14525987, 15322118, 16606632, 17126599 and 2 more]; MT1A [PMID 10364181, 10548558, 10610721, 10681536, 11301334, 12032886 and 21 more]; MT2A [PMID 1459136, 10364181, 10610721, 10681536, 10716985, 10830841 and 23 more]; MT3 [PMID 10364181, 10610721, 10681536, 11087412, 11301334, 11994011 and 32 more]; MTF1 [PMID 1459136, 11301334, 12888280, 14525987, 15322118, 16460681 and 3 more]; NFKBIA [PMID 11301334, 12888280, 14525987, 15322118, 17029595, 17126599 and 1 more]; NME1 [PMID 11301334, 12888280, 14525987, 14534351, 15322118, 17126599 and 1 more]; ORM2 [PMID 11301334, 12888280, 14525987, 15322118, 17126599, 23896426 and 1 more]; P4HB [PMID 11301334, 12888280, 14525987, 14534351, 15322118, 17126599 and 1 more]; PARP1 [PMID 11301334, 12888280, 14525987, 15322118, 15966574, 16472982 and 10 more]; PDIA3 [PMID 11301334, 12888280, 14525987, 14534351, 15322118, 17126599 and 1 more]; PGLYRP2 [PMID 11301334, 12888280, 14506276, 14525987, 15322118, 17126599 and 2 more]; PLG [PMID 11301334, 12888280, 14525987, 15322118, 17126599, 23896426 and 1 more]; PON1 [PMID 11301334, 12888280, 14525987, 15322118, 17126599, 23896426 and 1 more]; PRDX1 [PMID 11301334, 12888280, 14525987, 14534351, 15322118, 17126599 and 1 more]; PRLR [PMID 11301334, 12888280, 12915731, 14525987, 15322118, 17126599 and 1 more]; PSPH [PMID 11301334, 12888280, 14525987, 14534351, 15322118, 17126599 and 1 more]; PTK2 [PMID 11301334, 12107073, 12888280, 14525987, 15322118, 15966574 and 6 more].
SLC39A1 changes the state of PZP [PMID 11301334, 12888280, 14525987, 15322118, 17126599, 23896426 and 1 more]; S100A2 [PMID 11301334, 12888280, 14525987, 15322118, 17050004, 17126599 and 2 more]; S100A7 [PMID 11301334, 12888280, 14525987, 15322118, 17126599, 23896426 and 1 more]; S100A8 [PMID 11301334, 12888280, 14525987, 15322118, 17050004, 17126599 and 1 more]; S100A9 [PMID 11301334, 12888280, 14525987, 15322118, 17050004, 17126599 and 1 more]; SELENOP [PMID 11301334, 12888280, 14525987, 15322118, 17126599, 23896426 and 1 more]; SEMG1 [PMID 11301334, 12888280, 14525987, 15322118, 16582407, 17126599 and 1 more]; SEMG2 [PMID 11301334, 12888280, 14525987, 15322118, 17126599, 17253189 and 1 more]; SERPINA1 [PMID 11301334, 12888280, 14525987, 15322118, 17126599, 23896426 and 1 more]; SERPINA3 [PMID 11301334, 12888280, 14525987, 15322118, 17126599, 23896426 and 1 more]; SERPINA4 [PMID 11301334, 12888280, 14525987, 15322118, 17126599, 23896426 and 1 more]; SERPINA5 [PMID 11301334, 12888280, 14525987, 15322118, 17126599, 17253189 and 1 more]; SERPINA6 [PMID 11301334, 12888280, 14525987, 15322118, 17126599, 23896426 and 1 more]; SERPIND1 [PMID 11301334, 12888280, 14525987, 15322118, 17126599, 23896426 and 1 more]; SHBG [PMID 11301334, 12888280, 14525987, 15322118, 17126599, 23896426 and 1 more]; SIVA1 [PMID 11301334, 12888280, 14525987, 15322118, 16683188, 17126599 and 1 more]; SLC15A1 [PMID 11301334, 12888280, 14525987, 15322118, 17126599, 21712612 and 1 more]; SLC39A7 [PMID 11301334, 12888280, 14525987, 15322118, 17126599, 22317921 and 1 more]; SLC5A1 [PMID 11301334, 12888280, 14525987, 15322118, 17126599, 20073493 and 1 more]; SOD1 [PMID 11301334, 12888280, 14525987, 15322118, 16583143, 17126599 and 4 more]; SP1 [PMID 11301334, 12888280, 14525987, 15322118, 17126599, 20073493 and 1 more]; TF [PMID 11301334, 12888280, 14525987, 15322118, 17034863, 17126599 and 2 more]; TNF [PMID 2107032, 8980878, 11301334, 12888280, 14525987, 15322118 and 3 more]; TNFAIP3 [PMID 11301334, 12888280, 14525987, 15322118, 17126599, 21035309 and 1 more]; TP53 [PMID 11301334, 12888280, 14525987, 15322118, 16768444, 16909841 and 3 more].
SLC39A1 changes the state of TP73 [PMID 11301334, 12888280, 14525987, 15322118, 17126599, 17170001 and 1 more]; TPI1 [PMID 11301334, 12888280, 14525987, 14534351, 15322118, 17126599 and 1 more]; TRAF1 [PMID 11301334, 12888280, 14525987, 15322118, 17126599, 21035309 and 1 more]; TTR [PMID 11301334, 12888280, 14525987, 15322118, 17126599, 17630783 and 2 more]; TUFM [PMID 11301334, 12888280, 14525987, 14534351, 15322118, 17126599 and 1 more]; VEGFA [PMID 11301334, 12888280, 14525987, 15322118, 16606632, 17126599 and 1 more]; VTN [PMID 11301334, 12888280, 14525987, 15322118, 17126599, 23896426 and 1 more]; XPA [PMID 10783332, 11301334, 12888280, 14525987, 15265038, 15322118 and 4 more].
SLC39A1 has its expression controlled by IL6.
SLC39A1 is affected by (-)-epigallocatechin 3-gallate [PMID 20471814]; 2,3,7,8-tetrachlorodibenzodioxine [PMID 16054898, 23152189, 34747641]; N(alpha)-methyl-L-tryptophan [PMID 31054353]; N,N,N',N'-tetrakis(2-pyridylmethyl)ethylenediamine [PMID 17622302]; Selenium [PMID 19244175]; Vanadium [PMID 19000753]; Vitamin E [PMID 19244175]; Zinc deficiency [PMID 15226459, 19720134]; aflatoxin B1 [PMID 20106945, 22100608]; all-trans-retinoic acid [PMID 33167477]; aristolochic acid A [PMID 33212167]; benzo[a]pyrene [PMID 20106945, 27901495, 32234424]; cadmium atom [PMID 24284285]; cadmium dichloride [PMID 27647474]; calcitriol [PMID 20089671]; cisplatin [PMID 30871063]; cobalt dichloride [PMID 19376846]; diallyl trisulfide [PMID 34995734]; methylarsonous acid [PMID 24625837]; ochratoxin A [PMID 19720134]; zinc dichloride [PMID 20471814]; zinc sulfate [PMID 15226459, 23912858, 25162517].